Category: lamellipodium membrane
Organism: Homo sapiens
Source: Ramilowski location, location

Members (13):
1. ANTXR1, CFL1, CSPG4, DPP4, EPHA2, FAP, FERMT2, ITGB3, NCKAP1, PDPN, PDXP, PLEK2, VASP